immunoglobulin-A (cpd28498) in ModelSEED biochemistry

Synonyms: an immunoglobulin A

MetaCyc immunoglobulin-A

Consumed in:
- H2O + immunoglobulin-A <=> fragments-of-immunoglobulin-A (rxn18105, EC 3.4.21.72)
- H2O + immunoglobulin-A <=> (nothing) (rxn48117, EC 3.4.21.72)